Pathway figure: Pharmacological Effects and Underlying Mechanisms of Licorice-Derived Flavonoids
Paper: Pharmacological Effects and Underlying Mechanisms of Licorice-Derived Flavonoids. Yufan Wu, et al. Evid Based Complement Alternat Med. 2022;2022:9523071. PMC8786487, F4
Automatic matches of the figure's words to Homo sapiens gene names (unchecked): AIMP2, MAPK8, MAPK9, MAPK10, AKT1, AKT2, AKT3, MAPK1, MAPK3, MAPK11, MAPK12, MAPK13, MAPK14, BCL2, CASP1, CASP2, CASP4, CASP5, CASP6, CASP8, CASP9, CASP10, CASP12, CASP14, CASP3, CASP7, CRK, GRAP2, AHSA1, POLDIP2, NFKB1, STAT3

Caption: The main antitumor signaling pathway of licorice flavonoids.
